phoxim
Mus musculus, Comparative Toxicogenomics Database, MeSH C003135

Phoxim results in increased expression of protein:
- Cebpa, Plin1, Pparg (PMID 33872936)

Phoxim results in increased expression of mRNA:
- Fas, Lpl (PMID 33872936)

Interactions in context:
- Fulvestrant inhibits the reaction [phoxim results in increased expression of CEBPA protein] (PMID 33872936)
- Fulvestrant inhibits the reaction [phoxim results in increased expression of FAS mRNA] (PMID 33872936)
- Fulvestrant inhibits the reaction [phoxim results in increased expression of LPL mRNA] (PMID 33872936)
- phoxim binds to and results in increased activity of NR1I2 protein (PMID 33049310)
- Fulvestrant inhibits the reaction [phoxim results in increased expression of PLIN1 protein] (PMID 33872936)
- tolclofos-methyl inhibits the reaction [phoxim results in increased expression of PLIN1 protein] (PMID 33872936)
- Fulvestrant inhibits the reaction [phoxim results in increased expression of PPARG protein] (PMID 33872936)
- phoxim binds to and results in increased activity of PPARG protein (PMID 33049310)

Effects on cell and tissue processes:
- 1,3-bis(4-hydroxyphenyl)-4-methyl-5-(4-(2-piperidinylethoxy)phenol)-1H-pyrazole inhibits the reaction [phoxim results in increased lipid droplet formation], in 3T3-L1 Cells, Adipocytes (PMID 33872936)
- Fulvestrant inhibits the reaction [phoxim results in increased lipid droplet formation], in 3T3-L1 Cells, Adipocytes (PMID 33872936)
- phoxim results in increased lipid droplet formation, in 3T3-L1 Cells, Adipocytes (PMID 33872936)
